Reaction: ATP + 3-Phospho-D-glycerate <-> ADP + 3-Phospho-D-glyceroyl phosphate (SABIO-RK) (part 1 of 3)

Abramis brama: phosphoglycerate kinase (EC 2.7.2.3). Source: Purification of 3-phosphoglycerate kinase from diverse sources by affinity elution chromatography (PMID 367367).
  - ATP + 3-Phospho-D-glycerate => ADP + 3-Phospho-D-glyceroyl phosphate; tissue muscle; pH 7.2, 22 °C; concentration(ATP) 0 to 0.004 M, Km(ATP) 0.00031 M, concentration(3-Phospho-D-glycerate) 0.01 M
Acidovorax facilis: phosphoglycerate kinase (EC 2.7.2.3). Source: 3-phosphoglycerate kinase from Hydrogenomonas facilis (PMID 4621685).
  - ATP + 3-Phospho-D-glycerate => 3-Phospho-D-glyceroyl phosphate + ADP; inhibited by AMP; rate law Noncompetitive inhibition; pH 7.4, 30 °C; concentration(3-Phospho-D-glycerate) 0.0103 M, Km(ATP) 0.00016 M, concentration(ATP) 0.0001 to 0.01 M, concentration(AMP) 0 to 0.008 M
  - ATP + 3-Phospho-D-glycerate => 3-Phospho-D-glyceroyl phosphate + ADP; inhibited by AMP; rate law Mixed inhibition; pH 7.4, 30 °C; concentration(AMP) 0 to 0.012 M, concentration(3-Phospho-D-glycerate) 0.0006 to 0.014 M, Km(3-Phospho-D-glycerate) 0.00083 M, concentration(ATP) 0.0024 M
  - ATP + 3-Phospho-D-glycerate => ADP + 3-Phospho-D-glyceroyl phosphate; cofactor Mg2+; pH 7.4, 30 °C; Km(Mg2+) 0.0004 M
Beta vulgaris: phosphoglycerate kinase (EC 2.7.2.3). Source: Purification of 3-phosphoglycerate kinase from diverse sources by affinity elution chromatography (PMID 367367).
  - 3-Phospho-D-glycerate + ATP => ADP + 3-Phospho-D-glyceroyl phosphate; tissue leaf; pH 7.2, 22 °C; concentration(3-Phospho-D-glycerate) 0.01 M, Km(ATP) 0.00042 M, concentration(ATP) 0 to 0.004 M
Bos taurus: phosphoglycerate kinase (EC 2.7.2.3), PGK1 (Q3T0P6). Source: Purification of 3-phosphoglycerate kinase from diverse sources by affinity elution chromatography (PMID 367367).
  - 3-Phospho-D-glycerate + ATP => ADP + 3-Phospho-D-glyceroyl phosphate; tissue muscle; pH 7.2, 22 °C; concentration(3-Phospho-D-glycerate) 0.01 M, Km(ATP) 0.0003 M, concentration(ATP) 0 to 0.004 M
  - ATP + 3-Phospho-D-glycerate => 3-Phospho-D-glyceroyl phosphate + ADP; tissue liver; pH 7.2, 22 °C; concentration(3-Phospho-D-glycerate) 0.01 M, concentration(ATP) 0 to 0.004 M, Km(ATP) 0.00031 M
Columba livia: phosphoglycerate kinase (EC 2.7.2.3). Source: Purification of 3-phosphoglycerate kinase from diverse sources by affinity elution chromatography (PMID 367367).
  - ATP + 3-Phospho-D-glycerate => ADP + 3-Phospho-D-glyceroyl phosphate; tissue muscle; pH 7.2, 22 °C; concentration(3-Phospho-D-glycerate) 0.01 M, Km(ATP) 0.00018 M, concentration(ATP) 0 to 0.004 M
Dromaius novae-hollandiae: phosphoglycerate kinase (EC 2.7.2.3). Source: Purification of 3-phosphoglycerate kinase from diverse sources by affinity elution chromatography (PMID 367367).
  - 3-Phospho-D-glycerate + ATP => ADP + 3-Phospho-D-glyceroyl phosphate; tissue muscle; pH 7.2, 22 °C; Km(ATP) 0.00028 M, concentration(ATP) 0.004 M, concentration(3-Phospho-D-glycerate) 0.01 M
Entamoeba histolytica: phosphoglycerate kinase (GTP) (EC 2.7.2.10).
  - 3-Phospho-D-glyceroyl phosphate + ADP => ATP + 3-Phospho-D-glycerate; rate law Michaelis-Menten; recombinant; pH 7, 37 °C; Km(ADP) 0.0074 ± 0.0039 M, concentration(ADP) 0 to 0.011 M, Vmax 9.167e-05 ± 1.333e-05 mol s^-1 g^-1
  - 3-Phospho-D-glycerate + ATP => 3-Phospho-D-glyceroyl phosphate + ADP; rate law Michaelis-Menten; recombinant; pH 7, 37 °C; concentration(3-Phospho-D-glycerate) 0.006 M, concentration(ATP) 0 to 0.01 M, Vmax 2.667e-05 ± 1e-06 mol s^-1 g^-1, Km(ATP) 0.005 ± 0.0017 M
  - 3-Phospho-D-glyceroyl phosphate + ADP => 3-Phospho-D-glycerate + ATP; rate law Michaelis-Menten; recombinant; pH 7, 37 °C; concentration(ADP) 0 to 0.011 M, Vmax/Km(ADP) 2.333 l g^-1 s^-1, Vmax 0.004667 ± 0.0002333 mol s^-1 g^-1, Km(ADP) 0.002016 ± 0.00021 M
  - 3-Phospho-D-glycerate + ATP => 3-Phospho-D-glyceroyl phosphate + ADP; rate law Michaelis-Menten; recombinant; pH 7, 37 °C; Vmax 0.0014 ± 0.00015 mol s^-1 g^-1, concentration(3-Phospho-D-glycerate) 0.006 M, concentration(ATP) 0 to 0.01 M, Vmax/Km(ATP) 1 l g^-1 s^-1, Km(ATP) 0.001439 ± 0.000215 M
Entamoeba histolytica: phosphoglycerate kinase (EC 2.7.2.3).
  - ATP + 3-Phospho-D-glycerate => ADP + 3-Phospho-D-glyceroyl phosphate; rate law Michaelis-Menten; recombinant; pH 6, 37 °C; Km(3-Phospho-D-glycerate) 0.000505 M, concentration(3-Phospho-D-glycerate) 0.0001 to 0.004 M, kcat/Km(3-Phospho-D-glyceroyl phosphate) 1.9e-07 M^-1 s^-1, kcat 97 s^-1, Vmax 0.001033 mol s^-1 g^-1, concentration(ATP) 0.0006 M
  - 3-Phospho-D-glycerate + ATP => 3-Phospho-D-glyceroyl phosphate + ADP; rate law Michaelis-Menten; recombinant; pH 7, 37 °C; Km(ATP) 0.0033 M, kcat/Km(ATP) 4e-08 M^-1 s^-1, kcat 136 s^-1, concentration(3-Phospho-D-glycerate) 0.002 M, concentration(ATP) 0.0005 to 0.007 M, Vmax 0.00145 mol s^-1 g^-1
  - ADP + 3-Phospho-D-glyceroyl phosphate => ATP + 3-Phospho-D-glycerate; rate law Michaelis-Menten; recombinant; pH 7, 37 °C; Vmax 0.01047 ± 0.00085 mol s^-1 g^-1, kcat/Km(ADP) 2.9e-07 M^-1 s^-1, concentration(3-Phospho-D-glyceroyl phosphate) 0.003 M, kcat 984 s^-1, concentration(ADP) 0.0001 to 0.006 M, Km(ADP) 0.0034 M
  - 3-Phospho-D-glyceroyl phosphate + ADP => 3-Phospho-D-glycerate + ATP; rate law Michaelis-Menten; recombinant; pH 6, 37 °C; Vmax 0.00465 ± 0.0015 mol s^-1 g^-1, concentration(3-Phospho-D-glyceroyl phosphate) 0.003 M, kcat/Km(ADP) 7.3e-07 M^-1 s^-1, concentration(ADP) 0.0001 to 0.006 M, kcat 437 s^-1, Km(ADP) 0.0006 M
Entamoeba histolytica: phosphoglycerate kinase (EC 2.7.2.3), EHI_188180 (C4M192). Source: Glycolysis in Entamoeba histolytica (PMID 15794763).
  - ATP + 3-Phospho-D-glycerate => ADP + 3-Phospho-D-glyceroyl phosphate; rate law Michaelis-Menten; recombinant; pH 7, 37 °C; concentration(3-Phospho-D-glycerate) 0.0001 to 0.004 M, kcat 136 s^-1, Vmax 0.00145 mol s^-1 g^-1, kcat/Km(3-Phospho-D-glycerate) 2.4e-07 M^-1 s^-1, Km(3-Phospho-D-glycerate) 0.00057 M, concentration(ATP) 0.0006 M
  - 3-Phospho-D-glyceroyl phosphate + ADP => 3-Phospho-D-glycerate + ATP; rate law Michaelis-Menten; recombinant; pH 7, 37 °C; Km(3-Phospho-D-glyceroyl phosphate) 0.000127 ± 2.9e-05 M, Vmax 0.01047 ± 0.00085 mol s^-1 g^-1, kcat 984 s^-1, concentration(3-Phospho-D-glyceroyl phosphate) 2e-05 to 0.003 M, kcat/Km(3-Phospho-D-glyceroyl phosphate) 7.7e-06 M^-1 s^-1, concentration(ADP) 0.001 M
  - ADP + 3-Phospho-D-glyceroyl phosphate => 3-Phospho-D-glycerate + ATP; rate law Michaelis-Menten; recombinant; pH 6, 37 °C; concentration(3-Phospho-D-glyceroyl phosphate) 2e-05 to 0.003 M, Km(3-Phospho-D-glyceroyl phosphate) 0.000125 M, concentration(ADP) 0.001 M, Vmax 0.00465 ± 0.0015 mol s^-1 g^-1, kcat/Km(3-Phospho-D-glyceroyl phosphate) 3.5e-06 M^-1 s^-1, kcat 437 s^-1
  - 3-Phospho-D-glycerate + ATP => ADP + 3-Phospho-D-glyceroyl phosphate; rate law Michaelis-Menten; recombinant; pH 6, 37 °C; kcat/Km(ATP) 5.3e-08 M^-1 s^-1, kcat 97 s^-1, concentration(ATP) 0.0005 to 0.007 M, Km(ATP) 0.00184 M, concentration(3-Phospho-D-glycerate) 0.002 M, Vmax 0.001033 mol s^-1 g^-1
Equus caballus: phosphoglycerate kinase (EC 2.7.2.3), PGK1 (P00559). Source: Purification of 3-phosphoglycerate kinase from diverse sources by affinity elution chromatography (PMID 367367).
  - 3-Phospho-D-glycerate + ATP => ADP + 3-Phospho-D-glyceroyl phosphate; tissue muscle; pH 7.2, 22 °C; concentration(ATP) 0 to 0.004 M, Km(ATP) 0.00034 M, concentration(3-Phospho-D-glycerate) 0.01 M
Escherichia coli: phosphoglycerate kinase (EC 2.7.2.3). Source: Functionally accepted insertions of proteins within protein domains (PMID 10747943).
  - ATP + 3-Phospho-D-glycerate => 3-Phospho-D-glyceroyl phosphate + ADP; recombinant; 22 °C; kcat 1480 s^-1
  - 3-Phospho-D-glycerate + ATP => 3-Phospho-D-glyceroyl phosphate + ADP; kcat 681 s^-1
  - ATP + 3-Phospho-D-glycerate => 3-Phospho-D-glyceroyl phosphate + ADP; kcat 326 s^-1
  - 3-Phospho-D-glycerate + ATP => ADP + 3-Phospho-D-glyceroyl phosphate; kcat 296 s^-1
  - ATP + 3-Phospho-D-glycerate => ADP + 3-Phospho-D-glyceroyl phosphate; kcat 555 s^-1
  - 3-Phospho-D-glycerate + ATP => ADP + 3-Phospho-D-glyceroyl phosphate; kcat 503 s^-1
  - ATP + 3-Phospho-D-glycerate => 3-Phospho-D-glyceroyl phosphate + ADP; kcat 681 s^-1
  - ATP + 3-Phospho-D-glycerate => ADP + 3-Phospho-D-glyceroyl phosphate; kcat 370 s^-1
Escherichia coli: phosphoglycerate kinase (EC 2.7.2.3), pgk (P0A799). Source: Purification of 3-phosphoglycerate kinase from diverse sources by affinity elution chromatography (PMID 367367).
  - ATP + 3-Phospho-D-glycerate => 3-Phospho-D-glyceroyl phosphate + ADP; pH 7.2, 22 °C; Km(ATP) 0.00024 M, concentration(3-Phospho-D-glycerate) 0.01 M, concentration(ATP) 0 to 0.004 M
Gallus gallus: phosphoglycerate kinase (EC 2.7.2.3), PGK (P51903). Source: Purification of 3-phosphoglycerate kinase from diverse sources by affinity elution chromatography (PMID 367367).
  - 3-Phospho-D-glycerate + ATP => 3-Phospho-D-glyceroyl phosphate + ADP; tissue muscle; pH 7.2, 22 °C; concentration(3-Phospho-D-glycerate) 0.01 M, Km(ATP) 0.00033 M, concentration(ATP) 0 to 0.004 M
Homo sapiens: phosphoglycerate kinase (EC 2.7.2.3), PGK1 (P00558). Source: Molecular abnormalities of a phosphoglycerate kinase variant generated by spontaneous mutation (PMID 1586722).
  - ATP + 3-Phospho-D-glycerate => ADP + 3-Phospho-D-glyceroyl phosphate; tissue fibroblast; Vmax 3.167e-05 katal g^-1, Km(3-Phospho-D-glycerate) 0.00051 M, concentration(ATP) 0.005 M, concentration(3-Phospho-D-glycerate) 0.01 M, Km(ATP) 0.00023 M
  - ATP + 3-Phospho-D-glycerate => ADP + 3-Phospho-D-glyceroyl phosphate; tissue fibroblast; pH 7.5, 25 °C; concentration(ATP) 0.005 M, concentration(3-Phospho-D-glycerate) 0.01 M, Km(3-Phospho-D-glycerate) 0.00021 M, Km(ATP) 0.00017 M, Vmax 6.833e-05 katal g^-1
Homo sapiens: phosphoglycerate kinase (EC 2.7.2.3), PGK1 (P00558). Source: Kinetic studies on the inhibition of glycolytic kinases of human erythrocytes by 2,3-Diphosphoglyceric acid (PMID 4258865).
  - ATP + 3-Phospho-D-glycerate => ADP + 3-Phospho-D-glyceroyl phosphate; tissue erythrocyte; inhibited by 2,3-Bisphosphoglycerate; cofactor Mg2+; rate law Competitive inhibition; pH 8, 23 °C; concentration(3-Phospho-D-glycerate) 0.00015 to 0.001 M, Km(3-Phospho-D-glycerate) 0.00072 M, Ki(2,3-Bisphosphoglycerate) 0.0038 M, concentration(Mg2+) 0.001 M, concentration(2,3-Bisphosphoglycerate) 0 to 0.0075 M, concentration(ATP) 0.001 M
  - 3-Phospho-D-glycerate + ATP => ADP + 3-Phospho-D-glyceroyl phosphate; tissue erythrocyte; inhibited by 2,3-Bisphosphoglycerate; cofactor Mg2+; rate law Mixed inhibition; pH 8, 23 °C; Km(Mg2+) 0.0003 M, concentration(ATP) 0.001 M, concentration(3-Phospho-D-glycerate) 0.001 M, concentration(2,3-Bisphosphoglycerate) 0 to 0.0075 M, concentration(Mg2+) 0.00025 to 0.001 M
  - ATP + 3-Phospho-D-glycerate => ADP + 3-Phospho-D-glyceroyl phosphate; tissue erythrocyte; inhibited by 2,3-Bisphosphoglycerate; cofactor Mg2+; rate law Competitive inhibition; pH 8, 23 °C; concentration(Mg2+) 0.001 M, Km(ATP) 0.00019 M, Ki(2,3-Bisphosphoglycerate) 0.0024 M, concentration(2,3-Bisphosphoglycerate) 0 to 0.005 M, concentration(3-Phospho-D-glycerate) 0.001 M, concentration(ATP) 0.00015 to 0.002 M
  - 3-Phospho-D-glycerate + ATP => 3-Phospho-D-glyceroyl phosphate + ADP; tissue erythrocyte; inhibited by 2,3-Bisphosphoglycerate; cofactor Mg2+; rate law Competitive inhibition; pH 8, 23 °C; Ki(2,3-Bisphosphoglycerate) 0.0023 M, concentration(ATP) 0.001 M, concentration(Mg2+) 0.001 M, concentration(2,3-Bisphosphoglycerate) 0 to 0.005 M, concentration(ATP) 0.00015 to 0.0005 M, Km(ATP) 0.00044 M, concentration(3-Phospho-D-glycerate) 0.001 M
Homo sapiens: phosphoglycerate kinase (EC 2.7.2.3), PGK1 (P00558). Source: Phosphoglycerate kinase deficiency: biochemical and molecular genetic studies in a new myopathic variant (PGK Alberta) (PMID 7679780).
  - 3-Phospho-D-glycerate + ATP => 3-Phospho-D-glyceroyl phosphate + ADP; tissue muscle; cofactor Mg2+; Vmax 4.567e-08 mol s^-1 g^-1, concentration(Mg2+) 0.0017 M, Km(ATP) 0.00026 M, concentration(ATP) 0.0001 to 0.001 M, concentration(3-Phospho-D-glycerate) 0.0065 M
  - ATP + 3-Phospho-D-glycerate => 3-Phospho-D-glyceroyl phosphate + ADP; tissue muscle; cofactor Mg2+; Vmax 4.567e-08 mol s^-1 g^-1, Km(3-Phospho-D-glycerate) 0.000156 M, concentration(3-Phospho-D-glycerate) 8e-05 to 0.0016 M, concentration(ATP) 0.0011 M, concentration(Mg2+) 0.0017 M
  - 3-Phospho-D-glycerate + ATP => ADP + 3-Phospho-D-glyceroyl phosphate; tissue muscle; cofactor Mg2+; rate law Michaelis-Menten; pH 7.6, 30 °C; concentration(Mg2+) 0.0017 M, concentration(ATP) 0.0001 to 0.001 M, concentration(3-Phospho-D-glycerate) 0.0065 M, Km(ATP) 0.00024 to 0.00028 M, Vmax 3.12e-06 ± 5.1e-07 mol s^-1 g^-1
  - ATP + 3-Phospho-D-glycerate => 3-Phospho-D-glyceroyl phosphate + ADP; tissue muscle; cofactor Mg2+; rate law Michaelis-Menten; pH 7.6, 30 °C; concentration(ATP) 0.0011 M, Vmax 3.12e-06 ± 5.1e-07 mol s^-1 g^-1, concentration(Mg2+) 0.0017 M, concentration(3-Phospho-D-glycerate) 8e-05 to 0.0016 M, Km(3-Phospho-D-glycerate) 0.00027 to 0.00063 M
Lutjanus campechanus: phosphoglycerate kinase (EC 2.7.2.3). Source: Purification of 3-phosphoglycerate kinase from diverse sources by affinity elution chromatography (PMID 367367).
  - ATP + 3-Phospho-D-glycerate => 3-Phospho-D-glyceroyl phosphate + ADP; tissue muscle; pH 7.2, 22 °C; Km(ATP) 0.00033 M, concentration(3-Phospho-D-glycerate) 0.01 M, concentration(ATP) 0 to 0.004 M
Macropus fuliginosus: phosphoglycerate kinase (EC 2.7.2.3). Source: Purification of 3-phosphoglycerate kinase from diverse sources by affinity elution chromatography (PMID 367367).
  - 3-Phospho-D-glycerate + ATP => ADP + 3-Phospho-D-glyceroyl phosphate; tissue muscle; pH 7.2, 22 °C; Km(ATP) 0.00034 M, concentration(ATP) 0 to 0.004 M, concentration(3-Phospho-D-glycerate) 0.01 M
Macropus giganteus: phosphoglycerate kinase (EC 2.7.2.3). Source: Purification of 3-phosphoglycerate kinase from diverse sources by affinity elution chromatography (PMID 367367).
  - 3-Phospho-D-glycerate + ATP => 3-Phospho-D-glyceroyl phosphate + ADP; tissue muscle; pH 7.2, 22 °C; Km(ATP) 0.00029 M, concentration(ATP) 0 to 0.004 M, concentration(3-Phospho-D-glycerate) 0.01 M
Methanothermus fervidus: phosphoglycerate kinase (EC 2.7.2.3).
  - 3-Phospho-D-glycerate + ATP => ADP + 3-Phospho-D-glyceroyl phosphate; pH 7.5, 60 °C; concentration(Mg2+) 0.01 M, kcat 149.8 s^-1, concentration(3-Phospho-D-glycerate) 0.0135 M, concentration(ATP) 0.0105 M
  - ATP + 3-Phospho-D-glycerate => 3-Phospho-D-glyceroyl phosphate + ADP; pH 7.5, 73 °C; kcat 254.5 s^-1, kcat/Km(ATP) 1e+05 M^-1 s^-1, concentration(ATP) 0.0105 M, concentration(3-Phospho-D-glycerate) 0.0135 M, concentration(Mg2+) 0.01 M
  - ATP + 3-Phospho-D-glycerate => ADP + 3-Phospho-D-glyceroyl phosphate; pH 7.5, 80 °C; kcat 338.9 s^-1, concentration(Mg2+) 0.01 M, concentration(ATP) 0.0105 M, concentration(3-Phospho-D-glycerate) 0.0135 M
Methanothermus fervidus: phosphoglycerate kinase (EC 2.7.2.3), pgk (P20971). Source: Dimeric 3-phosphoglycerate kinases from hyperthermophilic Archaea. Cloning, sequencing and expression of the 3-phosphoglycerate kinase gene of Pyrococcus woesei in Escherichia coli and characterization of the protein (PMID 7588750).
  - ATP + 3-Phospho-D-glycerate => 3-Phospho-D-glyceroyl phosphate + ADP; cofactor Mg2+; pH 7.5, 70 °C; kcat 225.2 s^-1, Km(3-Phospho-D-glycerate) 0.00075 M, concentration(Mg2+) 0 to 0.01 M, concentration(3-Phospho-D-glycerate) 0 to 0.0135 M, Km(ATP) 0.0011 M, Km(Mg2+) 0.0011 M, concentration(ATP) 0 to 0.0105 M
  - 3-Phospho-D-glycerate + ATP => ADP + 3-Phospho-D-glyceroyl phosphate; cofactor Mg2+; recombinant; pH 7.5, 70 °C; concentration(ATP) 0 to 0.0105 M, concentration(3-Phospho-D-glycerate) 0 to 0.0135 M, Vmax 0.0025 katal g^-1, Km(Mg2+) 0.0011 M, Km(3-Phospho-D-glycerate) 0.00077 M, concentration(Mg2+) 0 to 0.01 M, Km(ATP) 0.00073 M
Mus musculus: phosphoglycerate kinase (EC 2.7.2.3).
  - ATP + 3-Phospho-D-glycerate => 3-Phospho-D-glyceroyl phosphate + ADP; recombinant; pH 8; Km(3-Phospho-D-glycerate) 2.8e-05 M, concentration(3-Phospho-D-glycerate) 0.0001 to 0.01 M, specific enz. activity 0.0001417 katal g^-1
  - 3-Phospho-D-glycerate + ATP => ADP + 3-Phospho-D-glyceroyl phosphate; pH 7, 38 °C; concentration(ATP) 0.0005 M, Km(3-Phospho-D-glycerate) 9e-06 M
  - ATP + 3-Phospho-D-glycerate => ADP + 3-Phospho-D-glyceroyl phosphate; pH 7, 26 °C; concentration(3-Phospho-D-glycerate) 2e-06 M, Km(ATP) 7e-05 M
  - 3-Phospho-D-glycerate + ATP => ADP + 3-Phospho-D-glyceroyl phosphate; rate law Product inhibition; pH 7, 26 °C; concentration(3-Phospho-D-glyceroyl phosphate) 1.5e-05 M, concentration(3-Phospho-D-glycerate) 2e-06 M, Km(ATP) 0.0007 M
Mus musculus: phosphoglycerate kinase (EC 2.7.2.3), Pgk2 (P09041). Source: Purification and characterization of two isozymes of 3-phosphoglycerate kinase from the mouse (PMID 23844).
  - ATP + 3-Phospho-D-glycerate => 3-Phospho-D-glyceroyl phosphate + ADP; tissue testis; pH 8, 27 °C; Km(ATP) 0.00035 M, concentration(3-Phospho-D-glycerate) 0.006 M, concentration(ATP) 0 to 0.002 M
  - ADP + 3-Phospho-D-glyceroyl phosphate => 3-Phospho-D-glycerate + ATP; tissue testis; pH 7, 27 °C; Km(ADP) 0.00016 M
  - ATP + 3-Phospho-D-glycerate => 3-Phospho-D-glyceroyl phosphate + ADP; tissue testis; pH 8, 27 °C; concentration(ATP) 0.002 M, concentration(3-Phospho-D-glycerate) 0 to 0.006 M, Km(3-Phospho-D-glycerate) 0.00117 M
  - ATP + 3-Phospho-D-glycerate => 3-Phospho-D-glyceroyl phosphate + ADP; tissue testis; pH 8, 37 °C; concentration(3-Phospho-D-glycerate) 0.006 M, Km(ATP) 0.00032 M, concentration(ATP) 0 to 0.002 M
  - 3-Phospho-D-glyceroyl phosphate + ADP => ATP + 3-Phospho-D-glycerate; tissue testis; pH 7, 37 °C; Km(ADP) 0.00016 M
  - 3-Phospho-D-glycerate + ATP => ADP + 3-Phospho-D-glyceroyl phosphate; tissue testis; pH 8, 37 °C; Km(3-Phospho-D-glycerate) 0.00168 M, concentration(3-Phospho-D-glycerate) 0 to 0.006 M, concentration(ATP) 0.002 M
  - 3-Phospho-D-glycerate + ATP => ADP + 3-Phospho-D-glyceroyl phosphate; tissue testis; pH 8, 27 °C; concentration(ATP) 0 to 0.002 M, concentration(3-Phospho-D-glycerate) 0.006 M, Km(ATP) 0.0003 M
  - 3-Phospho-D-glyceroyl phosphate + ADP => ATP + 3-Phospho-D-glycerate; tissue testis; pH 7, 27 °C; Km(ADP) 0.00016 M
  - ATP + 3-Phospho-D-glycerate => 3-Phospho-D-glyceroyl phosphate + ADP; tissue testis; pH 8, 27 °C; concentration(3-Phospho-D-glycerate) 0 to 0.006 M, Km(3-Phospho-D-glycerate) 0.00105 M, concentration(ATP) 0.002 M
  - ATP + 3-Phospho-D-glycerate => 3-Phospho-D-glyceroyl phosphate + ADP; tissue testis; pH 8, 37 °C; concentration(3-Phospho-D-glycerate) 0.006 M, concentration(ATP) 0 to 0.002 M, Km(ATP) 0.00032 M
  - ADP + 3-Phospho-D-glyceroyl phosphate => 3-Phospho-D-glycerate + ATP; tissue testis; pH 7, 37 °C; Km(ADP) 0.00016 M
  - 3-Phospho-D-glycerate + ATP => ADP + 3-Phospho-D-glyceroyl phosphate; tissue testis; pH 8, 37 °C; concentration(ATP) 0.002 M, Km(3-Phospho-D-glycerate) 0.00141 M, concentration(3-Phospho-D-glycerate) 0 to 0.006 M
Mus musculus: phosphoglycerate kinase (EC 2.7.2.3), Pgk2 (P09041). Source: Immunological and structural relatedness of isozymes and genetic variants of 3-phosphoglycerate kinase from the mouse (PMID 6766938).
  - ATP + 3-Phospho-D-glycerate => ADP + 3-Phospho-D-glyceroyl phosphate; tissue testis; cofactor Mg2+; recombinant; pH 8; Km(ATP) 0.00042 M, concentration(ATP) 0.0001 to 0.01 M, specific enz. activity 0.0075 katal g^-1
  - 3-Phospho-D-glycerate + ATP => 3-Phospho-D-glyceroyl phosphate + ADP; tissue testis; recombinant; pH 8; specific enz. activity 0.0075 katal g^-1, Km(3-Phospho-D-glycerate) 0.0007 M, concentration(3-Phospho-D-glycerate) 0.001 to 0.01 M
  - ADP + 3-Phospho-D-glyceroyl phosphate => ATP + 3-Phospho-D-glycerate; tissue testis; recombinant; pH 8; concentration(ADP) 0.0001 to 0.01 M, Km(ADP) 0.00015 M, specific enz. activity 0.0075 katal g^-1
  - ADP + 3-Phospho-D-glyceroyl phosphate => ATP + 3-Phospho-D-glycerate; recombinant; pH 8; concentration(ADP) 0.0001 to 0.01 M, Km(ADP) 0.00019 M, specific enz. activity 0.007167 katal g^-1
  - ATP + 3-Phospho-D-glycerate => 3-Phospho-D-glyceroyl phosphate + ADP; recombinant; pH 8; Km(ATP) 0.00037 M, concentration(ATP) 0.0001 to 0.01 M, specific enz. activity 0.007167 katal g^-1
  - 3-Phospho-D-glycerate + ATP => 3-Phospho-D-glyceroyl phosphate + ADP; recombinant; pH 8; specific enz. activity 0.007167 katal g^-1, concentration(3-Phospho-D-glycerate) 0.0001 to 0.01 M, Km(3-Phospho-D-glycerate) 0.00015 M
  - 3-Phospho-D-glycerate + ATP => 3-Phospho-D-glyceroyl phosphate + ADP; recombinant; pH 8; concentration(3-Phospho-D-glycerate) 0.001 to 0.01 M, Km(3-Phospho-D-glycerate) 0.0004 M, specific enz. activity 0.007167 katal g^-1
  - ATP + 3-Phospho-D-glycerate => 3-Phospho-D-glyceroyl phosphate + ADP; tissue testis; recombinant; pH 8; specific enz. activity 0.0001417 katal g^-1, Km(3-Phospho-D-glycerate) 0.0004 M, concentration(3-Phospho-D-glycerate) 0.001 to 0.01 M
  - ATP + 3-Phospho-D-glycerate => 3-Phospho-D-glyceroyl phosphate + ADP; tissue testis; recombinant; pH 8; specific enz. activity 0.0001417 katal g^-1, concentration(ATP) 0.0001 to 0.01 M, Km(ATP) 3.8e-05 M
  - 3-Phospho-D-glyceroyl phosphate + ADP => ATP + 3-Phospho-D-glycerate; tissue testis; recombinant; pH 8; specific enz. activity 0.0001417 katal g^-1, concentration(ADP) 0.0001 to 0.01 M, Km(ADP) 3.9e-05 M
Mus musculus: phosphoglycerate kinase (EC 2.7.2.3), Pgk1 (P09411). Source: Purification and characterization of two isozymes of 3-phosphoglycerate kinase from the mouse (PMID 23844).
  - 3-Phospho-D-glycerate + ATP => 3-Phospho-D-glyceroyl phosphate + ADP; tissue muscle; pH 8, 27 °C; concentration(3-Phospho-D-glycerate) 0.006 M, concentration(ATP) 0 to 0.002 M, Km(ATP) 0.00022 M
  - ADP + 3-Phospho-D-glyceroyl phosphate => 3-Phospho-D-glycerate + ATP; tissue muscle; pH 7, 27 °C; Km(ADP) 0.00023 M
  - 3-Phospho-D-glycerate + ATP => 3-Phospho-D-glyceroyl phosphate + ADP; tissue muscle; pH 8, 27 °C; concentration(3-Phospho-D-glycerate) 0 to 0.006 M, concentration(ATP) 0.002 M, Km(3-Phospho-D-glycerate) 0.00096 M
  - 3-Phospho-D-glycerate + ATP => ADP + 3-Phospho-D-glyceroyl phosphate; tissue muscle; pH 8, 37 °C; concentration(3-Phospho-D-glycerate) 0.006 M, Km(ATP) 0.00026 M, concentration(ATP) 0 to 0.002 M
  - ADP + 3-Phospho-D-glyceroyl phosphate => 3-Phospho-D-glycerate + ATP; tissue muscle; pH 7, 37 °C; Km(ADP) 0.00023 M
  - ATP + 3-Phospho-D-glycerate => 3-Phospho-D-glyceroyl phosphate + ADP; tissue muscle; pH 8, 37 °C; concentration(3-Phospho-D-glycerate) 0 to 0.006 M, concentration(ATP) 0.002 M, Km(3-Phospho-D-glycerate) 0.00177 M
  - 3-Phospho-D-glycerate + ATP => ADP + 3-Phospho-D-glyceroyl phosphate; tissue muscle; pH 8, 27 °C; concentration(3-Phospho-D-glycerate) 0.006 M, concentration(ATP) 0 to 0.002 M, Km(ATP) 0.00021 M
  - 3-Phospho-D-glyceroyl phosphate + ADP => 3-Phospho-D-glycerate + ATP; tissue muscle; pH 7, 27 °C; Km(ADP) 0.00023 M
  - ATP + 3-Phospho-D-glycerate => 3-Phospho-D-glyceroyl phosphate + ADP; tissue muscle; pH 8, 27 °C; concentration(3-Phospho-D-glycerate) 0 to 0.006 M, Km(3-Phospho-D-glycerate) 0.00071 M, concentration(ATP) 0.002 M
  - ATP + 3-Phospho-D-glycerate => 3-Phospho-D-glyceroyl phosphate + ADP; tissue muscle; pH 8, 37 °C; concentration(ATP) 0 to 0.002 M, concentration(3-Phospho-D-glycerate) 0.006 M, Km(ATP) 0.00021 M
  - ADP + 3-Phospho-D-glyceroyl phosphate => ATP + 3-Phospho-D-glycerate; tissue muscle; pH 7, 37 °C; Km(ADP) 0.00023 M
  - 3-Phospho-D-glycerate + ATP => 3-Phospho-D-glyceroyl phosphate + ADP; tissue muscle; pH 8, 37 °C; Km(3-Phospho-D-glycerate) 0.00116 M, concentration(ATP) 0.002 M, concentration(3-Phospho-D-glycerate) 0 to 0.006 M
Nitrosolobus multiformis: phosphoglycerate kinase (EC 2.7.2.3). Source: Identification of genus Nitrosovibrio, ammonia-oxidizing bacteria, by comparison of N-terminal amino acid sequences of phosphoglycerate kinase (PMID 16233723).
  - 3-Phospho-D-glycerate + ATP => 3-Phospho-D-glyceroyl phosphate + ADP; recombinant; Km(ATP) 0.00053 M, Km(3-Phospho-D-glycerate) 0.0005 M
Nitrosolobus sp.: phosphoglycerate kinase (EC 2.7.2.3). Source: Identification of genus Nitrosovibrio, ammonia-oxidizing bacteria, by comparison of N-terminal amino acid sequences of phosphoglycerate kinase (PMID 16233723).
  - 3-Phospho-D-glycerate + ATP => ADP + 3-Phospho-D-glyceroyl phosphate; recombinant; Km(ATP) 0.00211 M, Km(3-Phospho-D-glycerate) 0.00067 M
  - 3-Phospho-D-glycerate + ATP => ADP + 3-Phospho-D-glyceroyl phosphate; recombinant; Km(3-Phospho-D-glycerate) 0.0008 M, Km(ATP) 0.00057 M
  - 3-Phospho-D-glycerate + ATP => ADP + 3-Phospho-D-glyceroyl phosphate; recombinant; Km(ATP) 0.00076 M, Km(3-Phospho-D-glycerate) 0.00102 M
Nitrosospira sp.: phosphoglycerate kinase (EC 2.7.2.3). Source: Identification of genus Nitrosovibrio, ammonia-oxidizing bacteria, by comparison of N-terminal amino acid sequences of phosphoglycerate kinase (PMID 16233723).
  - 3-Phospho-D-glycerate + ATP => ADP + 3-Phospho-D-glyceroyl phosphate; recombinant; Km(3-Phospho-D-glycerate) 0.00139 M, Km(ATP) 0.00051 M
Nitrosospira sp.: phosphoglycerate kinase (EC 2.7.2.3), cbbK (Q4JDH2). Source: Identification of genus Nitrosovibrio, ammonia-oxidizing bacteria, by comparison of N-terminal amino acid sequences of phosphoglycerate kinase (PMID 16233723).
  - 3-Phospho-D-glycerate + ATP => 3-Phospho-D-glyceroyl phosphate + ADP; recombinant; Km(3-Phospho-D-glycerate) 0.00072 M, Km(ATP) 0.00059 M
Nitrosospira sp.: phosphoglycerate kinase (EC 2.7.2.3), Q4JDH3. Source: Identification of genus Nitrosovibrio, ammonia-oxidizing bacteria, by comparison of N-terminal amino acid sequences of phosphoglycerate kinase (PMID 16233723).
  - 3-Phospho-D-glycerate + ATP => 3-Phospho-D-glyceroyl phosphate + ADP; recombinant; Km(ATP) 0.00077 M, Km(3-Phospho-D-glycerate) 0.0009 M
Nitrosovibrio sp.: phosphoglycerate kinase (EC 2.7.2.3). Source: Identification of genus Nitrosovibrio, ammonia-oxidizing bacteria, by comparison of N-terminal amino acid sequences of phosphoglycerate kinase (PMID 16233723).
  - 3-Phospho-D-glycerate + ATP => 3-Phospho-D-glyceroyl phosphate + ADP; recombinant; Km(3-Phospho-D-glycerate) 0.0014 M, Km(ATP) 0.00063 M
Nitrosovibrio sp.: phosphoglycerate kinase (EC 2.7.2.3), cbbK (Q4JDG9). Source: Identification of genus Nitrosovibrio, ammonia-oxidizing bacteria, by comparison of N-terminal amino acid sequences of phosphoglycerate kinase (PMID 16233723).
  - 3-Phospho-D-glycerate + ATP => ADP + 3-Phospho-D-glyceroyl phosphate; recombinant; Km(ATP) 0.00158 M, Km(3-Phospho-D-glycerate) 0.00081 M